Level of organisation: Cellular
Cell type: multi-ciliated epithelial cell
Organ: lung epithelium
Component: process Abnormal ciliary motility (HP:0012262), object motile cilium (GO:0031514), action occurrence
Upstream events: Increase, Oxidative Stress; Airway Surface Liquid Height, Decreased; Motile Cilia Number/Length, Decreased
Downstream events: Mucociliary Clearance, Decreased
Taxa (evidence): Homo sapiens (high), Mus musculus (high), Rattus norvegicus (moderate), Oryctolagus cuniculus (high), Bos taurus (high), Cavia porcellus (moderate), Lithobates catesbeianus (high)
Life stages: All life stages (high)
Sex: Mixed (moderate)

Name: Cilia Beat Frequency, Decreased
Key event 1908, AOP-Wiki

Part of:
- Oxidative stress Leading to Decreased Lung Function (AOP 411, as key event)
- Oxidative stress Leading to Decreased Lung Function via CFTR dysfunction (AOP 424, as key event)
- Oxidative Stress Leading to Decreased Lung Function via Decreased FOXJ1 (AOP 425, as key event)

How it works:
Cohesive beating of cilia lining the upper and lower respiratory tract is critical for efficient MCC. CBF is influenced by several factors including changes in the physical and chemical properties of the ASL (especially the periciliary fluid), structural modulation in the cilia, concentration of cyclic nucleotides cAMP and cGMP, and intracellular calcium (Ca2+). Formation of cyclic nucleotides such as cGMP is mediated by nitric oxide (NO), which is released by an enzyme family of nitric oxide synthases (NOSs) when the substrate L-arginine (L-Arg) is transformed to L-citrulline. NO activates its receptor protein, soluble guanylate cyclase (sGC), which catalyzes formation of cGMP from guanosine triphosphate (GTP). cGMP then activates protein kinase G (PKG) which has been implicated in the regulation of CBF (Jiao et al., 2011; Li et al., 2000). NO-dependent stimulation of CBF has also been associated with an increase in cAMP-dependent protein kinase A (PKA) (Di Benedetto et al., 1991; Lansley et al., 1992; Salathe et al., 1993; Sanderson and Dirksen, 1989; Schmid et al., 2007; Sisson et al., 1999; Uzlaner and Priel, 1999). An increase in intracellular endogenous cAMP was observed after treatment with isobutyl-1-methylxanthine that also increased CBF (Tamaoki et al., 1989). cAMP accumulation in the airway cilia has been shown to be dependent on Ca2+–calmodulin-dependent PDE1A and indirectly regulates CBF (Kogiso et al., 2018). Increase in CBF after treatment with NO substrate, L-arginine and inhibition of CBF by a NOS inhibitor, N-omega-nitro-L-arginine methyl ester (L-NAME) further provides evidence for the role of NO in increasing CBF (Jiao J. et al., 2011; Sisson J. H., 1995; Uzlaner and Priel, 1999; Yang et al., 1997).
Modulation of CBF is not always accompanied by changes in cAMP levels. PKC activators, phorbol 12-myristate 13-acetate and L-o~-dioctanoylglycerol have been shown to decrease CBF in a concentration- and time-dependent manner in rabbit tracheal epithelial cells (Kobayashi et al., 1989). CBF has been shown to decrease after exposure to inhaled oxidants such as cigarette smoke across different species. A study with 120 subjects showed a significant decrease in nasal CBF following exposure to tobacco smoke (Agius et al., 1998). Exposure to cigarette smoke extract lead to reduction in forskolin-induced CBF in human sinonasal epithelium (Cohen et al., 2009) and isoproterenol- and methacholine-induced CBF in human adenoid tissues (Wang et al., 2012). This decrease in CBF and unresponsiveness to beta-agonist stimulation occurs in parallel to PKC activation and has been shown to be dependent on the duration of exposure to cigarette smoke in mice (Simet et al., 2010). Normal human bronchial epithelial cells exposed to aerosolized nicotine showed decreased CFTR and BK conductance, impaired CBF, ASL volume, and decreased expression of FOXJ1 and KCNMA1 (Garcia-Arcos et al., 2016).
A concentration-dependent decrease in CBF has been observed after treatment with aldehydes. For example inhibition of cilia ATPase activity was observed after treatment with acetaldehyde, in ciliated bovine bronchial epithelial cells (Sisson et al., 1991). Acrolein, an aldehyde in the gas phase of cigarette smoke, induced ciliostasis at high concentrations (> 1 mM), after 5 min of treatment, and cellular necrosis after 3 hr. However, at lower concentrations (from 0.5‒1 mM), acrolein transiently reduced the CBF to 4 Hz (Romet et al., 1990).

How it is measured or detected:
There is no standardized method for measuring CBF. Digital high-speed video imaging with a manual count of CBF in slow motion video play is the most commonly used method for CBF measurement (Kim et al., 2011; Peabody et al., 2018). Photometry and video-microscopy have been used to measure CBF in vitro and ex vivo, including in ciliated bovine bronchial epithelial cells (Allen-Gipson et al., 2011; Sisson et al., 2003; Uzlaner and Priel, 1999), normal human bronchial epithelial cells (Feriani et al., 2017), human nasal epithelial cells (Dimova et al., 2005; Min et al., 1999b), human nasal ciliated epithelium (nasal brushings) (Agius et al., 1998), and mouse tracheal rings (Simet et al., 2010).
CBF measurement in vitro generally involves mounting the tissue at the air-liquid interface on a stage followed by microscopic analysis and acquisition of images and/or video recordings of beating cilia. For in vivo and ex vivo measurements, Doppler optical coherence tomography (D-OCT) can also be applied, a mesoscopic non-contact imaging modality that provides high-resolution tomographic images and detects micromotion simultaneously (Jing et al., 2017). D-OCT has been used to quantitatively measure CBF in ex vivo rabbit tracheal cultures (Lemieux et al., 2015).

Taxonomic applicability:
Age-dependent decreases in CBF have been demonstrated in several species (e.g. guinea pigs, mice, and human) (Bailey et al., 2014; Grubb et al., 2016; Ho et al., 2001; Joki and Saano, 1997; Paul et al., 2013). In a study with 46 healthy subjects with a wide age distribution (mean 42, range 19–81 years), age was found to be negatively associated with airway clearance of inhaled 6-μm Teflon particles (Svartengren et al., 2005).
Female hormones, i.e. progesterone and estrogen, have been shown to have direct effect on CBF, i.e., progesterone reduces CBF, 17β-estradiol and progesterone receptor antagonists counteract progesterone effects, but estradiol alone has also been shown to have no effect on CBF. However, the mechanism by which these hormones modulate CBF is yet to be elucidated (Jain et al., 2012; Jia et al., 2011).

References:
Agius, A. M., L. A. Smallman, and A. L. Pahor (1998). Age, smoking and nasal ciliary beat frequency. Clin. Otolaryngol. Allied Sci. 23, 227-230.
Allen-Gipson, D.S., Blackburn, M.R., Schneider, D.J., Zhang, H., Bluitt, D.L., Jarrell, J.C., et al. (2011). Adenosine activation of A(2B) receptor(s) is essential for stimulated epithelial ciliary motility and clearance. Am. J. Physiol. Lung Cell. Mol. Physiol. 301, L171-L180.
Bailey, K.L., Bonasera, S.J., Wilderdyke, M., Hanisch, B.W., Pavlik, J.A., Devasure, J., et al. (2014). Aging causes a slowing in ciliary beat frequency, mediated by PKCε. Am. J. Physiol. Lung Cell. Mol. Physiol. 306, L584-L589.
Cohen, N.A., Zhang, S., Sharp, D.B., Tamashiro, E., Chen, B., Sorscher, E.J., et al. (2009). Cigarette smoke condensate inhibits transepithelial chloride transport and ciliary beat frequency. Laryngoscope 119, 2269-2274.
Di Benedetto, G., Manara-Shediac, F.S. and Mehta, A. (1991). Effect of cyclic AMP on ciliary activity of human respiratory epithelium. Eur. Respir. J. 4, 789-795.
Dimova, S., Maes, F., Brewster, M.E., Jorissen, M., Noppe, M. and Augustijns, P. (2005). High-speed digital imaging method for ciliary beat frequency measurement. J. Pharmacy Pharmacol 57, 521-526.
Feriani, L., Juenet, M., Fowler, C.J., Bruot, N., Chioccioli, M., Holland, S.M., et al. (2017). Assessing the Collective Dynamics of Motile Cilia in Cultures of Human Airway Cells by Multiscale DDM. Biophys. J. 113, 109-119.
Garcia-Arcos, I., Geraghty, P., Baumlin, N., Campos, M., Dabo, A.J., Jundi, B., et al. (2016). Chronic electronic cigarette exposure in mice induces features of COPD in a nicotine-dependent manner. Thorax 71, 1119-1129.
Gosepath, J., Schaefer, D., Brommer, C., Klimek, L., Amedee, R.G., and Mann, W.J. (2000). Subacute Effects of Ozone Exposure on Cultivated Human Respiratory Mucosa. Am. J. Rhinol. 14, 411-418.
Grubb, B.R., Livraghi-Butrico, A., Rogers, T.D., Yin, W., Button, B. and Ostrowski, L.E. (2016). Reduced mucociliary clearance in old mice is associated with a decrease in Muc5b mucin. Am. J. Physiol. Lung Cell. Mol. Physiol. 310, L860-L867.
Ho, J.C., Chan, K.N., Hu, W.H., Lam, W.K., Zheng, L., Tipoe, G.L., et al. (2001). The Effect of Aging on Nasal Mucociliary Clearance, Beat Frequency, and Ultrastructure of Respiratory Cilia. Am. J. Respir. Crit. Care Med. 163, 983-988.
Jain, R., Ray, J.M., Pan, J.-H. and Brody, S.L. (2012). Sex hormone-dependent regulation of cilia beat frequency in airway epithelium. Am. J. Respir. Crit. Care Med. 46, 446-453.
Jia, S., Zhang, X., He, D.Z., Segal, M., Berro, A., Gerson, T., et al., 2011. Expression and Function of a Novel Variant of Estrogen Receptor–α36 in Murine Airways. Am. J. Respir. Cell Mol. Biol. 45, 1084-1089.
Jiao, J., Wang, H., Lou, W., Jin, S., Fan, E., Li, Y., et al. (2011). Regulation of ciliary beat frequency by the nitric oxide signaling pathway in mouse nasal and tracheal epithelial cells. Exp. Cell Res. 317, 2548-2553.
Jing, J.C., Chen, J.J., Chou, L., Wong, B.J.F. and Chen, Z. (2017). Visualization and Detection of Ciliary Beating Pattern and Frequency in the Upper Airway using Phase Resolved Doppler Optical Coherence Tomography. Sci. Rep. 7, 8522-8522.
Joki, S. and Saano, V. (1997). Influence of ageing on ciliary beat frequency and on ciliary response to leukotriene D4 in guinea‐pig tracheal epithelium. Clin. Exp. Pharmacol. Physiol. 24, 166-169.
Kim, W., Han, T.H., Kim, H.J., Park, M.Y., Kim, K.S. and Park, R.W. (2011). An Automated Measurement of Ciliary Beating Frequency using a Combined Optical Flow and Peak Detection. J. Healthc. Inform. Res. 17, 111-119.
Knoll, M., Shaoulian, R., Magers, T. and Talbot, P. (1995). Ciliary beat frequency of hamster oviducts is decreased in vitro by exposure to solutions of mainstream and sidestream cigarette smoke. Biol. Reprod. 53, 29-37.
Kobayashi, K., Tamaoki, J., Sakai, N., Chiyotani, A. and Takizawa, T. (1989). Inhibition of ciliary activity by phorbol esters in rabbit tracheal epithelial cells. Lung 167, 277-284.
Kogiso, H., Hosogi, S., Ikeuchi, Y., Tanaka, S., Inui, T., Marunaka, Y., et al. (2018). [Ca(2+) ]i modulation of cAMP-stimulated ciliary beat frequency via PDE1 in airway ciliary cells of mice. Exp. Physiol. 103, 381-390.
Lansley, A.B., Sanderson, M.J. and Dirksen, E.R. (1992). Control of the beat cycle of respiratory tract cilia by Ca2+ and cAMP. Am. J. Physiol. 263, L232-242.
Lemieux, B.T., Chen, J.J., Jing, J., Chen, Z. and Wong, B.J.F. (2015). Measurement of ciliary beat frequency using Doppler optical coherence tomography. Int. Forum Allergy Rhinol. 5, 1048-1054.
Li, D., Shirakami, G., Zhan, X. and Johns, R.A. (2000). Regulation of ciliary beat frequency by the nitric oxide-cyclic guanosine monophosphate signaling pathway in rat airway epithelial cells. Am. J. Respir. Cell Mol. Biol. 23, 175-181.
Min, Y.-G., Ohyama, M., Lee, K.S., Rhee, C.-S., Oh, S.H., Sung, M.-W., et al. (1999). Effects of free radicals on ciliary movement in the human nasal epithelial cells. Auris Nasus Larynx 26, 159-163.
Paul, P., Johnson, P., Ramaswamy, P., Ramadoss, S., Geetha, B. and Subhashini, A.S. (2013). The Effect of Ageing on Nasal Mucociliary Clearance in Women: A Pilot Study. ISRN Pulmonology 2013, 5.
Peabody, J.E., Shei, R.-J., Bermingham, B.M., Phillips, S.E., Turner, B., Rowe, S.M., et al. (2018). Seeing cilia: imaging modalities for ciliary motion and clinical connections. Am. J. Physiol. Lung Cell. Mol. Physiol. 314, L909-L921.
Romet, S., Dubreuil, A., Baeza, A., Moreau, A., Schoevaert, D. and Marano, F. (1990). Respiratory tract epithelium in primary culture: Effects of. Toxicol. In Vitro 4, 399-402.
Salathe, M., Pratt, M.M. and Wanner, A. (1993). Cyclic AMP-dependent phosphorylation of a 26 kD axonemal protein in ovine cilia isolated from small tissue pieces. Am. J. Respir. Cell Mol. Biol. 9, 306-314.
Sanderson, M.J. and Dirksen, E.R. (1989). Mechanosensitive and beta-adrenergic control of the ciliary beat frequency of mammalian respiratory tract cells in culture. Am. Rev. Respir. Dis. 139, 432-440.
Schmid, A., Sutto, Z., Nlend, M.-C., Horvath, G., Schmid, N., Buck, J., et al. (2007). Soluble Adenylyl Cyclase Is Localized to Cilia and Contributes to Ciliary Beat Frequency Regulation via Production of cAMP. J. Gen. Physiol. 130, 99-109.
Schmid, A., Baumlin, N., Ivonnet, P., Dennis, J.S., Campos, M., Krick, S., et al. (2015). Roflumilast partially reverses smoke-induced mucociliary dysfunction. Respir. Res. 16, 135.
Simet, S.M., Sisson, J.H., Pavlik, J.A., Devasure, J.M., Boyer, C., Liu, X., et al. (2010). Long-term cigarette smoke exposure in a mouse model of ciliated epithelial cell function. Am. J. Respir. Cell Mol. Biol. 43, 635-640.
Sisson, J.H. (1995). Ethanol stimulates apparent nitric oxide-dependent ciliary beat frequency in bovine airway epithelial cells. Am. J. Physiol. 268, L596-600.
Sisson, J.H., May, K. and Wyatt, T.A. (1999). Nitric oxide-dependent ethanol stimulation of ciliary motility is linked to cAMP-dependent protein kinase (PKA) activation in bovine bronchial epithelium. Alcohol Clin. Exp. Res. 23, 1528-1533.
Sisson, J.H., Stoner, J., Ammons, B. and Wyatt, T. (2003). All‐digital image capture and whole‐field analysis of ciliary beat frequency. J. Microsc. 211, 103-111.
Sisson, J.H., Tuma, D.J. and Rennard, S.I. (1991). Acetaldehyde-mediated cilia dysfunction in bovine bronchial epithelial cells. Am. J. Physiol. 260, L29-36.
Svartengren, M., Falk, R. and Philipson, K. (2005). Long-term clearance from small airways decreases with age. Eur. Respir. J. 26, 609-615.
Tamaoki, J., Kondo, M. and Takizawa, T. (1989). Effect of cAMP on ciliary function in rabbit tracheal epithelial cells. J. Appl. Physiol. 66, 1035-1039.
Uzlaner, N. and Priel, Z. (1999). Interplay between the NO pathway and elevated [Ca(2+)](i) enhances ciliary activity in rabbit trachea. J. Physiol. 516, 179-190.
Wang, L.F., White, D.R., Andreoli, S.M., Mulligan, R.M., Discolo, C.M. and Schlosser, R.J. (2012). Cigarette smoke inhibits dynamic ciliary beat frequency in pediatric adenoid explants. Otolaryngol. Head Neck Surg. 146, 659-663.
Yaghi, A., Zaman, A., Cox, G. and Dolovich, M.B. (2012). Ciliary beating is depressed in nasal cilia from chronic obstructive pulmonary disease subjects. Respir. Med. 106, 1139-1147.
Yang, B., Schlosser, R.J. and Mccaffrey, T.V. (1997). Signal transduction pathways in modulation of ciliary beat frequency by methacholine. Ann. Otol. Rhinol. Laryngol. 106, 230-236.